Superoxides
Rattus norvegicus, Comparative Toxicogenomics Database, MeSH D013481

Superoxides results in decreased activity of protein:
- Aco2 (PMID 16162655)

Interactions in context:
- [Superoxides results in decreased activity of ACO2 protein] which results in increased abundance of Iron (PMID 16162655)
- [[[Superoxides results in decreased activity of ACO2 protein] which results in increased abundance of Iron] which co-treated with Hydrogen Peroxide] results in increased chemical synthesis of Hydroxyl Radical (PMID 16162655)
- 1-(6-((3-methoxyestra-1,3,5(10)-trien-17-yl)amino)hexyl)-1H-pyrrole-2,5-dione inhibits the reaction [Brimonidine Tartrate promotes the reaction [AGT protein results in increased abundance of Superoxides]] (PMID 18250367)
- 4-amino-5-(4-methylphenyl)-7-(tert-butyl)pyrazolo(3,4-d)pyrimidine inhibits the reaction [Brimonidine Tartrate promotes the reaction [AGT protein results in increased abundance of Superoxides]] (PMID 18250367)
- acetovanillone inhibits the reaction [AGT protein results in increased abundance of Superoxides] (PMID 16531806)
- AGT protein modified form results in increased abundance of Superoxides (PMID 20881940)
- AGT protein results in increased abundance of Superoxides (PMID 16531806, 18250367)
- bisindolylmaleimide I inhibits the reaction [Brimonidine Tartrate promotes the reaction [AGT protein results in increased abundance of Superoxides]] (PMID 18250367)
- Brimonidine Tartrate promotes the reaction [AGT protein results in increased abundance of Superoxides] (PMID 18250367)
- diphenyleneiodonium inhibits the reaction [Brimonidine Tartrate promotes the reaction [AGT protein results in increased abundance of Superoxides]] (PMID 18250367)
- tempol inhibits the reaction [Brimonidine Tartrate promotes the reaction [AGT protein results in increased abundance of Superoxides]] (PMID 18250367)
- [Mevinphos results in increased activity of AGTR1A protein] promotes the reaction [NOX1 protein results in increased abundance of Superoxides] (PMID 23824088)
- CRP protein inhibits the reaction [Tetradecanoylphorbol Acetate results in increased abundance of Superoxides] (PMID 9767445)
- CYBA protein results in increased abundance of Superoxides (PMID 14871555)
- Catechin inhibits the reaction [EDN1 protein results in increased abundance of Superoxides] (PMID 20977430)
- [EDN1 protein co-treated with Calcimycin] results in increased abundance of Superoxides (PMID 20977430)
- EDN1 protein results in increased abundance of Superoxides (PMID 20977430)
- NOS3 protein affects the reaction [[EDN1 protein co-treated with Calcimycin] results in increased abundance of Superoxides] (PMID 20977430)
- Polyphenols inhibits the reaction [[EDN1 protein co-treated with Calcimycin] results in increased abundance of Superoxides] (PMID 20977430)
- EDNRA protein affects the abundance of Superoxides (PMID 12600921)
- Superoxides affects the reaction [Glucose results in increased expression of FN1 mRNA] (PMID 16572112)
- UCP1 protein inhibits the reaction [[Glucose results in increased chemical synthesis of Superoxides] which results in decreased activity of GAPDH protein] (PMID 11050244)
- [cobaltiprotoporphyrin results in increased expression of HMOX1 protein] which results in decreased abundance of Superoxides (PMID 18334666)
- [cobaltous chloride results in increased expression of HMOX1 protein] which results in decreased abundance of Superoxides (PMID 15821039)
- Deferoxamine inhibits the reaction [HMOX1 protein results in increased abundance of Superoxides] (PMID 18073186)
- HMOX1 protein results in decreased abundance of Superoxides (PMID 16959961)
- HMOX1 protein results in increased abundance of Superoxides (PMID 18073186)
- [[Simvastatin co-treated with Lipopolysaccharides] results in increased expression of HMOX1 protein] which results in increased abundance of Superoxides (PMID 18073186)
- [stannous chloride results in increased activity of HMOX1 protein] which results in decreased abundance of Superoxides (PMID 16959961)
- [tin mesoporphyrin results in decreased activity of HMOX1 protein] which results in increased abundance of Superoxides (PMID 15821039)
- zinc protoporphyrin inhibits the reaction [HMOX1 protein results in increased abundance of Superoxides] (PMID 18073186)
- [TXN1 protein co-treated with INS1 protein] inhibits the reaction [[TXNRD1 protein co-treated with NADP] results in increased abundance of Superoxides] (PMID 20457604)
- Superoxides affects the reaction [Glucose results in increased phosphorylation of JUN protein] (PMID 16572112)
- Superoxides affects the reaction [Glucose results in increased phosphorylation of MAPK1 protein] (PMID 16572112)
- Superoxides affects the reaction [Glucose results in increased phosphorylation of MAPK3 protein] (PMID 16572112)
- NCF1 protein affects the reaction [Lipopolysaccharides results in increased abundance of Superoxides] (PMID 17448908)
- NCF2 protein affects the reaction [Lipopolysaccharides results in increased abundance of Superoxides] (PMID 17448908)
- [Calcimycin results in increased activity of NOS3 protein] which results in increased abundance of Superoxides (PMID 10625313)
- Nitroglycerin promotes the reaction [[Calcimycin results in increased activity of NOS3 protein] which results in increased abundance of Superoxides] (PMID 10625313)
- NOS3 protein results in decreased abundance of Superoxides (PMID 18714161)
- NOX1 mRNA promotes the reaction [Tobacco Smoke Pollution results in increased chemical synthesis of Superoxides] (PMID 27816504)
- POMC protein results in increased abundance of Superoxides (PMID 16620303)
- SIRT1 protein promotes the reaction [Resveratrol inhibits the reaction [Tobacco Smoke Pollution results in increased abundance of Superoxides]] (PMID 18424637)
- [SOD2 protein results in increased metabolism of Superoxides] which results in increased chemical synthesis of Hydrogen Peroxide (PMID 32243540)
- Tamoxifen inhibits the reaction [SOD2 protein affects the abundance of Superoxides] (PMID 17901229)
- Superoxides affects the reaction [Glucose results in increased expression of TGFB1 mRNA] (PMID 16572112)
- Auranofin inhibits the reaction [[TXNRD1 protein co-treated with NADP] results in increased abundance of Superoxides] (PMID 20457604)
- Dinitrochlorobenzene promotes the reaction [[TXNRD1 protein co-treated with NADP] results in increased abundance of Superoxides] (PMID 20457604)
- Dithionitrobenzoic Acid inhibits the reaction [[TXNRD1 protein co-treated with NADP] results in increased abundance of Superoxides] (PMID 20457604)
- formic acid promotes the reaction [[TXNRD1 protein co-treated with NADP] results in increased abundance of Superoxides] (PMID 20457604)
- manganese(III)-tetrakis(4-benzoic acid)porphyrin inhibits the reaction [[TXNRD1 protein co-treated with NADP] results in increased abundance of Superoxides] (PMID 20457604)
- Oxygen deficiency inhibits the reaction [[TXNRD1 protein co-treated with NADP] results in increased abundance of Superoxides] (PMID 20457604)
- Pentetic Acid promotes the reaction [[TXNRD1 protein co-treated with NADP] results in increased abundance of Superoxides] (PMID 20457604)
- Sodium Selenite inhibits the reaction [[TXNRD1 protein co-treated with NADP] results in increased abundance of Superoxides] (PMID 20457604)
- [TXNRD1 protein co-treated with NADP] results in increased abundance of Superoxides (PMID 20457604)
- [[benzo(a)pyrene-1,6-quinone results in increased abundance of Superoxides] co-treated with [benzo(a)pyrene-1,6-quinone results in decreased abundance of Hydrogen Peroxide]] results in increased expression of UCP2 mRNA (PMID 10860543)

Effects on cell and tissue processes:
- [CAT protein co-treated with SOD1 protein] inhibits the reaction [Superoxides results in increased cell death], in PC12 Cells (PMID 8207432)
- Deferoxamine inhibits the reaction [Superoxides results in increased cell death], in PC12 Cells (PMID 8207432)
- Superoxides results in increased cell death, in PC12 Cells (PMID 8207432)
- [Tetradecanoylphorbol Acetate results in increased abundance of Superoxides] which results in increased cell death, in PC12 Cells (PMID 8207432)
- [[tributyltin affects cellular response to cold] which results in increased detection of oxidative stress] which results in increased abundance of Superoxides, in Adipose Tissue, Brown (PMID 36638932)
- 7-hydroxycoumarin inhibits the reaction [[Glycerol results in increased detection of oxidative stress] which results in increased abundance of Superoxides], in Kidney (PMID 34409680)
- bisphenol A diglycidyl ether inhibits the reaction [7-hydroxycoumarin inhibits the reaction [[Glycerol results in increased detection of oxidative stress] which results in increased abundance of Superoxides]], in Kidney (PMID 34409680)
- bisphenol A diglycidyl ether inhibits the reaction [stevioside inhibits the reaction [[Glycerol results in increased detection of oxidative stress] which results in increased abundance of Superoxides]], in Kidney (PMID 32737941)
- [[Cadmium Chloride results in increased abundance of Cadmium] which results in increased detection of oxidative stress] which results in increased abundance of Superoxides, in PC12 Cells, Mitochondria (PMID 36527706)
- [[Cadmium Chloride results in increased abundance of Cadmium] which results in increased detection of oxidative stress] which results in increased abundance of Superoxides, in Fetus, Cerebral Cortex, Neurons, Cells, Cultured, Mitochondria (PMID 36527706)
- [Cadmium results in increased detection of oxidative stress] which results in increased abundance of Superoxides, in Kidney Tubules, Proximal, Cell Line, Transformed, Intracellular Space (PMID 38289529)
- [Glycerol results in increased detection of oxidative stress] which results in increased abundance of Superoxides, in Kidney (PMID 32737941, 34409680)
- [melamine results in increased detection of oxidative stress] which results in increased abundance of Superoxides, in Hippocampus (PMID 33243008)
- pimagedine inhibits the reaction [[sodium arsenite results in increased detection of oxidative stress] which results in increased abundance of Superoxides], in Kidney (PMID 34006163)
- pimagedine inhibits the reaction [[sodium arsenite results in increased detection of oxidative stress] which results in increased abundance of Superoxides], in Liver (PMID 34006163)
- puerarin inhibits the reaction [[[Cadmium Chloride results in increased abundance of Cadmium] which results in increased detection of oxidative stress] which results in increased abundance of Superoxides], in PC12 Cells, Mitochondria (PMID 36527706)
- puerarin inhibits the reaction [[[Cadmium Chloride results in increased abundance of Cadmium] which results in increased detection of oxidative stress] which results in increased abundance of Superoxides], in Fetus, Cerebral Cortex, Neurons, Cells, Cultured, Mitochondria (PMID 36527706)
- S-methylisothiopseudouronium inhibits the reaction [[sodium arsenite results in increased detection of oxidative stress] which results in increased abundance of Superoxides], in Kidney (PMID 34006163)
- S-methylisothiopseudouronium inhibits the reaction [[sodium arsenite results in increased detection of oxidative stress] which results in increased abundance of Superoxides], in Liver (PMID 34006163)
- [sodium arsenite results in increased detection of oxidative stress] which results in increased abundance of Superoxides, in Kidney (PMID 34006163)
- [sodium arsenite results in increased detection of oxidative stress] which results in increased abundance of Superoxides, in Liver (PMID 34006163)
- SRT1720 inhibits the reaction [[[Cadmium Chloride results in increased abundance of Cadmium] which results in increased detection of oxidative stress] which results in increased abundance of Superoxides], in PC12 Cells, Mitochondria (PMID 36527706)
- SRT1720 inhibits the reaction [[[Cadmium Chloride results in increased abundance of Cadmium] which results in increased detection of oxidative stress] which results in increased abundance of Superoxides], in Fetus, Cerebral Cortex, Neurons, Cells, Cultured, Mitochondria (PMID 36527706)
- stevioside inhibits the reaction [[Glycerol results in increased detection of oxidative stress] which results in increased abundance of Superoxides], in Kidney (PMID 32737941)
- [tributyltin results in increased detection of oxidative stress] which results in increased abundance of Superoxides, in Adipose Tissue, Brown (PMID 36638932)
- Superoxides inhibits the reaction [[Xanthine co-treated with XDH protein co-treated with adenosine diphosphate-ferric chelate] results in increased membrane lipid catabolic process], in Microsomes, Liver (PMID 14738912)
- [Cadmium Chloride results in increased positive regulation of reactive oxygen species biosynthetic process] which results in increased abundance of Superoxides, in Aorta (PMID 32738273)
- [Cadmium Chloride results in increased positive regulation of reactive oxygen species biosynthetic process] which results in increased abundance of Superoxides, in Mesenteric Arteries (PMID 32738273)
- 2-benzyl-3-(4-hydroxymethylphenyl)indazole inhibits the reaction [[N-Formylmethionine Leucyl-Phenylalanine results in increased positive regulation of superoxide anion generation] which results in increased abundance of Superoxides], in Neutrophils (PMID 19445920)
- Arsenic inhibits the reaction [[Tetradecanoylphorbol Acetate results in increased positive regulation of superoxide anion generation] which results in increased abundance of Superoxides], in Lung, Macrophages, Alveolar (PMID 7537211)
- [calcium arsenate results in increased abundance of Arsenic] promotes the reaction [[Tetradecanoylphorbol Acetate results in increased positive regulation of superoxide anion generation] which results in increased abundance of Superoxides], in Lung, Macrophages, Alveolar (PMID 7537211)
- [N-Formylmethionine Leucyl-Phenylalanine results in increased positive regulation of superoxide anion generation] which results in increased abundance of Superoxides, in Neutrophils (PMID 19445920)
- [linsidomine results in increased reactive oxygen species biosynthetic process] which results in increased abundance of Superoxides, in Cerebellar Cortex, Interneurons, Cells, Cultured (PMID 15686499)
- [Rotenone affects reactive oxygen species metabolic process] which results in increased abundance of Superoxides, in Insulin-Secreting Cells, Cell Line, Tumor, Mitochondria (PMID 35544339)
- [Thapsigargin affects reactive oxygen species metabolic process] which results in increased abundance of Superoxides, in Insulin-Secreting Cells, Cell Line, Tumor, Mitochondria (PMID 35544339)
- 3-(5-(2,3-dichlorophenyl)-1H-tetrazol-1-yl)methylpyridine inhibits the reaction [ginsenoside Rg1 inhibits the reaction [[Lipopolysaccharides affects superoxide anion generation] which results in increased abundance of Superoxides]], in Myocytes, Cardiac, Cell Line, Mitochondria (PMID 34859534)
- 7-hydroxycoumarin inhibits the reaction [[Glycerol affects superoxide anion generation] which results in increased abundance of Superoxides], in Kidney (PMID 34409680)
- acetovanillone analog inhibits the reaction [[Chlorpyrifos affects superoxide anion generation] which results in increased abundance of Superoxides], in Fetus, Mesencephalon, Dopaminergic Neurons, Cell Line, Transformed (PMID 29859868)
- Acetylcysteine inhibits the reaction [[Hydrogen Peroxide affects superoxide anion generation] which results in increased abundance of Superoxides], in PC12 Cells, Mitochondria (PMID 30104959)
- [Antimycin A affects superoxide anion generation] which results in increased abundance of Superoxides, in Liver, Mitochondria (PMID 34634269)
- argan oil inhibits the reaction [[Glucose affects superoxide anion generation] which results in increased abundance of Superoxides], in Aorta (PMID 27161594)
- argan oil inhibits the reaction [[Glucose affects superoxide anion generation] which results in increased abundance of Superoxides], in Aorta, Thoracic (PMID 29165388)
- argan oil inhibits the reaction [[Glucose affects superoxide anion generation] which results in increased abundance of Superoxides], in Muscle, Skeletal (PMID 29165388)
- argan oil inhibits the reaction [[Glucose affects superoxide anion generation] which results in increased abundance of Superoxides], in Epididymis (PMID 29165388)
- [arsenite affects superoxide anion generation] which results in increased abundance of Superoxides, in Aorta (PMID 34339004)
- bisphenol A diglycidyl ether inhibits the reaction [7-hydroxycoumarin inhibits the reaction [[Glycerol affects superoxide anion generation] which results in increased abundance of Superoxides]], in Kidney (PMID 34409680)
- bisphenol A promotes the reaction [[NG-Nitroarginine Methyl Ester results in increased superoxide anion generation] which results in increased abundance of Superoxides], in Kidney (PMID 37718616)
- [bisphenol A results in increased superoxide anion generation] which results in increased abundance of Superoxides, in Kidney, Cells, Cultured (PMID 37718616)
- BQ 788 inhibits the reaction [[Oxygen deficiency affects superoxide anion generation] which results in increased abundance of Superoxides], in Pulmonary Artery, Myocytes, Smooth Muscle, Cells, Cultured (PMID 34478853)
- [Chlorpyrifos affects superoxide anion generation] which results in increased abundance of Superoxides, in Fetus, Mesencephalon, Dopaminergic Neurons, Cell Line, Transformed (PMID 29859868)
- [[Corn Oil co-treated with Glucose] affects superoxide anion generation] which results in increased abundance of Superoxides, in Aorta, Thoracic (PMID 29165388)
- [[Corn Oil co-treated with Glucose] affects superoxide anion generation] which results in increased abundance of Superoxides, in Muscle, Skeletal (PMID 29165388)
- [[Corn Oil co-treated with Glucose] affects superoxide anion generation] which results in increased abundance of Superoxides, in Epididymis (PMID 29165388)
- [[Diethylhexyl Phthalate co-treated with Dibutyl Phthalate co-treated with bisphenol A] affects superoxide anion generation] which results in increased abundance of Superoxides, in Thymus Gland (PMID 34793900)
- ENDOG protein inhibits the reaction [[[osteum co-treated with Palmitic Acid] affects superoxide anion generation] which results in increased abundance of Superoxides], in Myoblasts, Cardiac, Cells, Cultured, Mitochondria (PMID 35798905)
- ginsenoside Rg1 inhibits the reaction [[Lipopolysaccharides affects superoxide anion generation] which results in increased abundance of Superoxides], in Myocytes, Cardiac, Cell Line, Mitochondria (PMID 34859534)
- [Glucose affects superoxide anion generation] which results in increased abundance of Superoxides, in Aorta (PMID 27161594)
- [Glucose affects superoxide anion generation] which results in increased abundance of Superoxides, in Aorta, Thoracic (PMID 29165388)
- [Glucose affects superoxide anion generation] which results in increased abundance of Superoxides, in Muscle, Skeletal (PMID 29165388)
- [Glucose affects superoxide anion generation] which results in increased abundance of Superoxides, in Epididymis (PMID 29165388)
- [Glycerol affects superoxide anion generation] which results in increased abundance of Superoxides, in Kidney (PMID 34409680)
- [Hydrogen Peroxide affects superoxide anion generation] which results in increased abundance of Superoxides, in PC12 Cells, Mitochondria (PMID 30104959)
- [Hydrogen Peroxide affects superoxide anion generation] which results in increased abundance of Superoxides, in Kidney, Cell Line (PMID 34896196)
- [[lead acetate results in increased abundance of Lead] which affects superoxide anion generation] which results in increased abundance of Superoxides, in Brain (PMID 35398025)
- [Lipopolysaccharides affects superoxide anion generation] which results in increased abundance of Superoxides, in Myocytes, Cardiac, Cell Line, Mitochondria (PMID 34859534)
- [Metformin affects superoxide anion generation] which results in increased abundance of Superoxides, in Insulin-Secreting Cells, Cell Line, Tumor, Mitochondria (PMID 35199402)
- Metformin inhibits the reaction [[[Streptozocin co-treated with Dietary Fats] affects superoxide anion generation] which results in increased abundance of Superoxides], in Arcuate Nucleus of Hypothalamus (PMID 35085591)
- Metformin inhibits the reaction [[[Streptozocin co-treated with Dietary Fats] affects superoxide anion generation] which results in increased abundance of Superoxides], in Paraventricular Hypothalamic Nucleus (PMID 35085591)
- [NG-Nitroarginine Methyl Ester results in increased superoxide anion generation] which results in increased abundance of Superoxides, in Kidney (PMID 37718616)
- [[osteum co-treated with Palmitic Acid] affects superoxide anion generation] which results in increased abundance of Superoxides, in Myoblasts, Cardiac, Cells, Cultured, Mitochondria (PMID 35798905)
- [Oxygen deficiency affects superoxide anion generation] which results in increased abundance of Superoxides, in Pulmonary Artery (PMID 34478853)
- [Oxygen deficiency affects superoxide anion generation] which results in increased abundance of Superoxides, in Pulmonary Artery, Myocytes, Smooth Muscle, Cells, Cultured (PMID 34478853)
- [Particulate Matter affects superoxide anion generation] which results in increased abundance of Superoxides, in PC12 Cells, Mitochondria (PMID 33823232)
- [Patulin affects superoxide anion generation] which results in increased abundance of Superoxides, in Kidney, Cell Line (PMID 34896196)
- [Rotenone affects superoxide anion generation] which results in increased abundance of Superoxides, in Insulin-Secreting Cells, Cell Line, Tumor, Mitochondria (PMID 35544339)
- [SIRT6 protein affects superoxide anion generation] which affects the abundance of Superoxides, in Myoblasts, Cardiac, Cells, Cultured, Mitochondria (PMID 35798905)
- SIRT6 protein inhibits the reaction [[[osteum co-treated with Palmitic Acid] affects superoxide anion generation] which results in increased abundance of Superoxides], in Myoblasts, Cardiac, Cells, Cultured, Mitochondria (PMID 35798905)
- SOD2 protein inhibits the reaction [[[osteum co-treated with Palmitic Acid] affects superoxide anion generation] which results in increased abundance of Superoxides], in Myoblasts, Cardiac, Cells, Cultured, Mitochondria (PMID 35798905)
- [[Streptozocin co-treated with Dietary Fats] affects superoxide anion generation] which results in increased abundance of Superoxides, in Arcuate Nucleus of Hypothalamus (PMID 35085591)
- [[Streptozocin co-treated with Dietary Fats] affects superoxide anion generation] which results in increased abundance of Superoxides, in Paraventricular Hypothalamic Nucleus (PMID 35085591)
- Telmisartan inhibits the reaction [[arsenite affects superoxide anion generation] which results in increased abundance of Superoxides], in Aorta (PMID 34339004)
- tempol inhibits the reaction [[Oxygen deficiency affects superoxide anion generation] which results in increased abundance of Superoxides], in Pulmonary Artery, Myocytes, Smooth Muscle, Cells, Cultured (PMID 34478853)
- [tetrabromobisphenol A results in increased superoxide anion generation] which results in increased abundance of Superoxides, in Insulin-Secreting Cells, Cell Line, Mitochondria (PMID 28301301)
- [Thapsigargin affects superoxide anion generation] which results in increased abundance of Superoxides, in Insulin-Secreting Cells, Cell Line, Tumor, Mitochondria (PMID 35544339)
- trilobatin inhibits the reaction [[Hydrogen Peroxide affects superoxide anion generation] which results in increased abundance of Superoxides], in PC12 Cells, Mitochondria (PMID 30104959)
